Type: synthetic organic

Targets:
CoV 3C-like (main) protease (inhibitor, inhibition; pIC50 6.4; mers-cov; PMID 38953866)
CoV 3C-like (main) protease (inhibitor, inhibition; pIC50 7.0; sars-cov-2; PMID 38953866)

Ligand: compound 2c [PMID: 38953866]